Pathway figure: Oak Root Response to Ectomycorrhizal Symbiosis Establishment: RNA-Seq Derived Transcript Identification and Expression Profiling
Paper: Oak Root Response to Ectomycorrhizal Symbiosis Establishment: RNA-Seq Derived Transcript Identification and Expression Profiling. Mónica Sebastiana, et al. PLoS One. 2014;9(5):e98376. PMC4032270, F3
Possible Homo sapiens genes, matched automatically to the figure's text: CS, F2, FL1, TF, MYB, AR

Caption: Enzymes are indicated by capital letters; red color indicates transcripts that were up-regulated in ECM roots compared with non-symbiotic roots. Green indicates down-regulated transcripts. Numbers in brackets indicate the number of differentially expressed genes found in the present study. Dashed arrows indicate steps which are not yet fully understood. Grey box indicates transcriptional regulators. Abbreviations are as follows: AGT anthocyanidin -o-glucosyltransferase, ANR anthocyanidin reductase, CHS chalcone synthase, C4H cinnamate 4- hydroxylase, 4CL 4-coumarate-CoA ligase, DFR dihydroflavonol 4-reductase, F3 H flavanone 3b-hydroxylase, F3′H flavonoid 3′-hydroxylase, FST flavonol sulphotransferase, FGT flavonol glucosyltransferase, GST glutathione S transferase, LAC laccase-like, LDOX leucoanthocyanidin dioxygenase, OMT O-methyltransferase, tannin R2R3 MYB TF tannin-related R2R3 MYB transcription factor, V-type H+ ATPase encoding a vacuolar proton pump that supports MATE antiporter, TT12 transparent testa 12 enconding a multidrug and toxic compound extrusion-type (MATE) transporter, UFGT UDP-glucose:flavonoid-3-O-glycosyltransferase.
